SC 791
Homo sapiens, Comparative Toxicogenomics Database, MeSH C553330

Interactions in context:
- [SC 791 results in decreased activity of PTGS2 protein] inhibits the reaction [cholesterol-3-beta,5-alpha, 6-beta-triol results in increased abundance of Dinoprostone] (PMID 19616084)

Effects on cell and tissue processes:
- SC 791 inhibits the reaction [gastrin 17 results in decreased apoptotic process], in Esophagus, Cell Line, Tumor (PMID 19153190)
